# ULBP2
Organism: Homo sapiens

Complexes listed under this subunit:
1. ULBP2-KLRK1-HCST complex: KLRK1, ULBP2, HCST [CORUM, Compleat; PMID 11239445]